S-adenosyl-L-methionine biosynthesis in Buchnera aphidicola subsp. Acyrthosiphon pisum (strain APS) (Acyrthosiphon pisum symbiotic bacterium)

Class: Amino-acid biosynthesis

Sub-pathway: S-adenosyl-L-methionine from L-methionine
Step 1 of 1: S-adenosylmethionine synthase, gene metK (BU408), UniProt P57486, EC 2.5.1.6
  L-methionine + ATP + H2O = S-adenosyl-L-methionine + phosphate + diphosphate [RHEA:21080]
  Cofactors: Mg(2+), K(+)
  Location: Cytoplasm
  Evidence for the pathway: by sequence model
